sulfate activation for sulfonation

Organism: Escherichia coli K-12 MG1655
Source: EcoCyc 27.1

Reactions in order:
1. H+ + sulfate + ATP => adenosine 5'-phosphosulfate + diphosphate (EC 2.7.7.4; SULFATE-ADENYLYLTRANS-RXN)
   enzyme: sulfate adenylyltransferase, encoded by cysN (b2751) + cysD (b2752); evidence: experimental, PMID 2828368. Note: Studies using the hydrolysis-resistant nucleotide analogues AMPCPP and GMPPNP demonstrated that GTP hydrolysis precedes scision of the α-β bond of ATP. Product inhibition studies indicate that PPi release occurs prior to the addition of sulfate and APS formation [PMID 8117661].
2. adenosine 5'-phosphosulfate + ATP => H+ + 3'-phosphoadenylyl-sulfate + ADP (EC 2.7.1.25; ADENYLYLSULFKIN-RXN)
   enzyme: adenylyl-sulfate kinase, encoded by cysC (b2750); cofactors: Mg2+; inhibited by adenosine 5'-phosphosulfate (competitive), 3'-phosphoadenylyl-sulfate, MgADP (competitive), MgADP; Km 3'-phosphoadenylyl-sulfate 370 µM, adenosine 5'-phosphosulfate 0.5 µM, ATP 10 µM, adenosine 5'-phosphosulfate 0.25 µM; evidence: experimental, PMID 1332767, 2549047

Genes (3): cysN, cysD, cysC

Identifier: PWY-5340
Synonyms: sulfation pathway
Pathway class: Activation; Sulfur Compound Metabolism
Part of: superpathway of sulfate assimilation and cysteine biosynthesis; assimilatory sulfate reduction I

Summary:
General Background

The sulfonation of biological compounds (sulfoconjugation) is a fundamental metabolic process, in which a sulfate group is added to an oxygen moiety to form a sulfate ester bond. The sulfonation of biomolecules occurs widely and results in a dramatic change in the physicochemical property of the sulfonated compounds. Sulfonation, is widely observed from bacteria to humans and plays a key role in various biological processes such as cell communication, growth and development, and defense [PMID 11396917]

About This Pathway

In the course of sulfonation, inorganic sulfate must be activated prior to being transferred to an acceptor molecule [PMID 13851709]. The known forms of activated sulfate are adenosine 5-phosphosulfate (APS) and 3-phosphoadenosine 5-phosphosulfate (PAPS) [PMID 2828368]. 

Enzymatic reduction of sulfate requires its prior activation to a phosphosulfate-mixed anhydride, which in E. coli occurs through the ATP sulfurylase-catalyzed reaction of sulfate with ATP to give adenosine 5'-phosphosulfate (APS) and PPi [PMID 13575437]. A second enzyme, APS kinase, phosphorylates APS with another ATP to give 3'-phosphoadenylsulfate (PAPS), which is then enzymatically reduced by PAPS sulfotransferase (also known as PAPS reductase) to sulfite. 

ATP sulfurylase is encoded by cysD and cysN, and APS kinase is encoded by cysC with all three genes located in the cysDNC cluster [PMID 2828368, 1316900, 3275623]. The E. coli ATP sulfurylase enzyme has two nonidentical subunits, a 35-kDa catalytic subunit encoded by cysD and a 53-kDa peptide encoded by cysN [PMID 2828368, 1316900]. The native enzyme is thought to contain four each of the two different subunits [PMID 8117661]. GTP stimulates the rate of APS synthesis as much as 116-fold with an apparent Km of 19 µM and is hydrolyzed in the process [PMID 1730615]. When coupled with APS synthesis, GTP hydrolysis lowers the apparent Keq for the overall reaction by a factor of about 105 [PMID 8299360, 9521709]. The enzyme mechanism involves the GTP-dependent formation of an AMP-enzyme reaction intermediate, which then undergoes nucleophilic attack by sulfate to give APS [PMID 8117661]. 

E. coli APS kinase is composed of identical 22-kDa peptides encoded by cysC [PMID 2828368, 1316900, 1332767]. The peptide subunit is phosphorylated by ATP at Ser-109 [PMID 1332767] and exists as a dimer in the phosphorylated state and mostly as a tetramer in the unphosphorylated state [PMID 2549047]. The phosphorylated enzyme probably represents an intermediate on the reaction pathway and can donate its phosphate either to APS to give the product PAPS or to ADP to re-form the substrate ATP. 

For an extensive list of sulfonation reactions using 3'-phosphoadenylyl-sulfate, please look at that compound's page.
